MNXR117183: 23S rRNA-uridine2605 uracil mutase

Reaction: a pseudouridine2605 in 23S rRNA = uridine2605 in 23S rRNA
Mass and charge balanced.
EC numbers: 5.4.99.22 (23S rRNA pseudouridine(2605) synthase)

The same reaction in each source database:
- MetaCyc RXN-11836: uridine2605 in 23S rRNA => a pseudouridine2605 in 23S rRNA
- ModelSEED rxn22176 (23S rRNA-uridine2605 uracil mutase; 23S rRNA pseudouridine2605 synthase; RXN-11836.c; RluB; YciL): 23S-rRNA-uridine2605 = 23S-rRNA-pseudouridine2605
